T-box protein 5
KEGG ortholog K10179
Symbol: TBX5, HOS

Diseases
  Holt-Oram syndrome (H00433)
  Heart-hand syndrome (H02725)

Functional classification
  KEGG Orthology (KO) > Brite Hierarchies > Protein families: genetic information processing > Transcription factors
  Transcription factors > Eukaryotic type > Other transcription factors > T-box

Genes in model organisms
  Homo sapiens (human): TBX5
  Mus musculus (house mouse): Tbx5
  Rattus norvegicus (rat): Tbx5
  Danio rerio (zebrafish): tbx5b, tbx5a

References
  Ouimette JF et al. Divergent transcriptional activities determine limb identity. Nat Commun 1:35 (2010) doi:10.1038/ncomms1036
